Glutathione S-transferase class-μ (EC 2.5.1.18): catalytic mechanism

Glutathione S-transferases (GSTs) are promiscuous enzymes that catalyze several reactions with various substrates. Their essential function is detoxification of xenobiotic compounds that are conjugated to glutathione (GSH) and then excreted; other functions, not associated with detoxification, include repair of macromolecules oxidised by reactive oxygen species, regeneration of S-thiolated proteins, and biosynthesis of physiologically important metabolites. There are two proposed mechanisms regarding GSH activation depending on the conformation of Tyr10 (in and out). Both appear to be viable where evidence supports both conformations.
Reference protein: Glutathione S-transferase class-mu 28 kDa isozyme,  (P30114) of Schistosoma bovis (Blood fluke)
Reaction: organic halide (CHEBI:17792) + glutathionate(1-) (CHEBI:57925) => halide anion (CHEBI:16042) + S-substitued glutathione(1-) (CHEBI:90779) + hydron (CHEBI:15378)

Mechanism proposal 1 (rating 2 of 3): GSTs catalyse the nucleophilic attack of the activated thiolate of GSH to electrophilic substrates, and an important step of the catalytic cycle is the activation of GSH to GS−. The second mechanism is thought to proceed by the Tyr10-out conformer acting as a general base (facilitated by Arg21) to activate GSH nucleophilic attack when GSH binds.
Step 1. Tyr10-out acts a base to deprotonate glutathione's thiol group, activiating it for nucleophilic attack on GST's electrophilic substrate.
Step 2. Tyr-10 is deprotonated by a water molecule or the leaving group (denoted X-).
Chemical components: overall product formed, bimolecular nucleophilic substitution, proton transfer, overall reactant used, native state of enzyme regenerated
References: Structure, Catalytic Mechanism, and Evolution of the Glutathione Transferases (PMID:9074797); Crystal Structure of the 28 kDa GlutathioneS-Transferase fromSchistosoma haematobium† (PMID:12939136); Insights into the catalytic mechanism of glutathione S-transferase: the lesson from Schistosoma haematobium. (PMID:16154081); Sigma-class glutathione transferases. (PMID:21425928); Probing the mechanism of GSH activation in Schistosoma haematobium glutathione-S-transferase by site-directed mutagenesis and X-ray crystallography. (PMID:16777141)

Mechanism proposal 2 (rating 2 of 3): In the GSTs belonging to the classes alpha, mu, pi, and sigma, glutathione activation has two proposed mechanisms. The first is thought via the interaction with a Tyr10-in conformer at H-bonding distance from the sulfur of GSH which lowers the pKa of GSH to activate it for nucleophilic attack on electrophilic atoms joined to sulfate, nitrile and halide groups.
Step 1. Tyr10-in acts as a hydrogen bond donor to lower the pKa of glutathione's thiol group, activiating it for nucleophilic attack on GST's electrophilic substrate.
Chemical components: overall reactant used, proton transfer, overall product formed, bimolecular nucleophilic substitution
References: Probing the mechanism of GSH activation in Schistosoma haematobium glutathione-S-transferase by site-directed mutagenesis and X-ray crystallography. (PMID:16777141); Sigma-class glutathione transferases. (PMID:21425928); Insights into the catalytic mechanism of glutathione S-transferase: the lesson from Schistosoma haematobium. (PMID:16154081); Structure, Catalytic Mechanism, and Evolution of the Glutathione Transferases (PMID:9074797)

Mechanism proposal 3 (rating 2 of 3): One of two water coordination spheres in the active site contain 2 water molecules which His107 uses as bridges to remove a proton from the sulphur group on GSH. This activates GSH to attack the electrophile that is being metabolised. The proton gained by His107 is then returned to the aqueous solution or gained by the substituted metabolite, regenerating the native state of the enzyme.
Step 1. His107 deprotonates the GSH-SH atom via 2 water bridges. This activates GSH to attack the electrophilic substance needed to be metabolised.
Step 2. it can be inferred that His107 is then deprotonated either by the metabolite X- or the aqueous solution.
Chemical components: overall product formed, bimolecular nucleophilic substitution, proton transfer, overall reactant used, native state of enzyme regenerated
References: Glutathione transferase classes alpha, pi, and mu: GSH activation mechanism. (PMID:20853826); Transition state model and mechanism of nucleophilic aromatic substitution reactions catalyzed by human glutathione S-transferase M1a-1a. (PMID:16548513)

Catalytic residues:
- Arg43 (Arg42 in PDB 1xw6 chain A, CATH 3.40.30.10): electrostatic stabiliser, transition state stabiliser
- Tyr7 (Tyr6 in PDB 1xw6 chain A, CATH 3.40.30.10): electrostatic stabiliser, hydrogen bond donor
- His108 (His107 in PDB 1xw6 chain A, CATH 1.20.1050.10): proton acceptor, proton donor
- Tyr10 (Tyr10 in PDB 1oe8 chain A, CATH 3.40.30.10): proton acceptor, proton donor
- Arg21 (Arg21 in PDB 1oe8 chain A, CATH 3.40.30.10):
